Pathway figure: Adipose Tissue-Derived Extracellular Vesicles and the Tumor Microenvironment: Revisiting the Hallmarks of Cancer
Paper: Adipose Tissue-Derived Extracellular Vesicles and the Tumor Microenvironment: Revisiting the Hallmarks of Cancer. João Alfredo Moraes, et al. Cancers (Basel). 2021 Jul;13(13):3328. PMC8268128, F2
Possible Homo sapiens genes, matched automatically to the figure's text: COLGALT2, CTNNB1, STAT3, USP7, VHL, SOX9, CCL2, TERT, TNF, MMP3, ATM

Caption: Summary of the crosstalk between the EVs derived from adipose tissues (AT-EVs) and several types of cancers. EVs released from adipose tissue macrophages are enriched in miR-155, whereas miR-144 is downregulated inducing inhibition of p53 and decreased apoptosis in breast cancer cells. AT-EVs increase phosphorylation of cAMP response element-binding (CREB) protein increasing the proliferation of breast cancer cells. AT-EVs increase the proliferation of breast cancer cells via induction of procollagen galactosyltransferase 2 (COLGALT2). AT-EVs increase extracellular signal-regulated kinase (ERK) and Wnt/β-catenin signaling pathways inducing an increase in the proliferation of breast cancer cells. AT-EVs enriched in SRY-box transcription factor 9 (SOX-9) induce tumorigenesis in breast cancer cells. AT-EVs from diabetic patients are enriched in epidermal growth factor receptor 1 (EGFR1)/interleukin 6 (IL-6) and induce an increase in migration and invasion of breast cancer cells via Janus kinase (JAK)/signal transducer and activator of transcription 3 (STAT-3) signaling. AT-EVs increase TGF-β/SMAD signaling pathway triggering epithelial-mesenchymal transition (EMT) in non-metastatic breast cancer cells. AT-EVs induce PI3K/AKT signaling in MDA-MB-231 cells, thus increasing their migratory capacity. AT-EVs induce yes-associated protein 1 (YAP) and taffazin (TAZ) inducing cell growth in breast cancer cells. AT-EVs decrease apoptosis in breast cancer cells. AT-EVs enriched in mitochondrial fission protein 1 (FIS-1) and mitochondrial dynamin-like GTPase (OPA-1) induce mitochondrial redistribution toward the edge of melanoma cells increasing their migratory capacity. AT-EVs and EVs derived from cancer-associated adipocytes (CAA) fuel free fatty acids to melanoma cells and increase fatty acid oxidation (FAO) increasing their migratory and invasive capacities. AT-EVs increase metalloproteinase 3 (MMP-3) in lung cancer cells increasing their invasiveness. AT-EVs increase tumor progression of lung cancer. AT-EVs increase FAO and induce tumor progression in prostate cancer. AT-EVs enriched in circulating RNAs (circ-RNAs) induce hypophosphorylation of ubiquitin-specific-processing protease 7 (USP-7) and an increase in cyclin in hepatocarcinoma cells. AT-EVs induce malignancy of hepatocarcinoma cells via hypoxia-inducible factor 1 α (HIF-1α) binding to the von-Hippel Lindau tumor suppressor (VHL). AT-EVs decrease apoptosis and increase chemoresistance in ovarian cancer cells via inhibition of the apoptotic peptidase activator factor 1 (APAF-1). AT-EVs enriched in miR-31, interleukin 8 (IL-8), C-C motif chemokine ligand 2 (CCL2), and vascular endothelial growth factor-D (VEGF-D) induce the formation of tube-like structures by endothelial cells. AT-EVs enriched in miR-132 induce lymphangiogenesis via transforming growth factor β (TGF-β)/Smad signaling. CAA undergo increased lipolysis and differentiate toward beige/brown adipocytes phenotype fueling tumor cells with EVs. Leptin released from AT is possibly within EVs and induces an increase in telomerase reverse transcriptase (hTERT) activity inducing resistance to apoptosis and senescence. Leptin, TNF-α, and IL-6 may be released from AT-EVs, inducing CD8+ T cells’ exhaustion.
